One subsystem of OptFlux repository model iTO977, a genome-scale metabolic model of Saccharomyces cerevisiae S288C: 3 reactions and 7 genes.

- 4-amino-4-deoxychorismate_C10H11NO5 → pyruvate_C3H4O3 + 4-aminobenzoate_C7H7NO2 in the cytoplasm. 4-aminobenzoate synthase, encoded by ABZ2 [YMR289W].
- 5-Formyltetrahydrofolate_C20H23N7O7 + ATP_C10H16N5O13P3 → phosphate_H3O4P + 5,10-methenyltetrahydrofolate_C20H21N7O6 + ADP_C10H15N5O10P2 in the cytoplasm. 5-formethyltetrahydrofolate cyclo-ligase, encoded by FAU1 [YER183C].
- 5-Formyltetrahydrofolate_C20H23N7O7 → 5,10-methenyltetrahydrofolate_C20H21N7O6 in the mitochondrion. tetrahydrofolate aminomethyltransferase, mitochondrial, encoded by (((GCV3 [YAL044C] and PDB1 [YBR221C]) and GCV1 [YDR019C]) and PDA1 [YER178W]) and GCV2 [YMR189W].

Subsystem: Folate Metabolism